(10aS)-10,10a-dihydrophenazine-1-carboxylate (cpd35555) in ModelSEED biochemistry

formula C13H9N2O2, charge -1, mass 225.226; SMILES O=C([O-])C1=CC=CC2=Nc3ccccc3N[C@@H]12; InChIKey XMQOCNWUNJVNBJ-LBPRGKRZSA-M

MetaCyc CPD-19106; ChEBI 132003

Formed in:
- O2 + (1R,10aS)-1,4,10,10a-tetrahydrophenazine-1-carboxylate => H2O2 + (10aS)-10,10a-dihydrophenazine-1-carboxylate (rxn42846, EC 1.10.3.16)
- O2 + (1R)-1,4,5,10-tetrahydrophenazine-1-carboxylate => H2O2 + (10aS)-10,10a-dihydrophenazine-1-carboxylate (rxn45225)
Consumed in:
- (10aS)-10,10a-dihydrophenazine-1-carboxylate <=> 5,10-dihydro-phenazine-1-carboxylate (rxn40907)